Possible Homo sapiens genes, matched automatically to the figure's text: NFIA, NFIB, NFIC, NFIX, ESCO1, PNMT, SEA, MST1R, SLC25A1, NBEAL2, COL6A1, COL6A2, COL6A3, COL6A5, COL6A6, COL7A1, COL8A1, COL8A2, COL9A1, COL9A2, COL9A3, COL10A1, COL11A1, COL11A2, COL12A1, COL13A1, COL14A1, COL15A1, COL16A1, COL17A1, COL18A1, COL19A1, COL20A1, COL21A1, COL22A1, COL23A1, COL24A1, COL25A1, COL26A1, COL27A1, COL28A1, COL1A1, COL1A2, COL4A1, COL4A2, COL4A3, COL4A4, COL4A5, COL4A6, COL5A1, COL5A2, COL5A3, APP, SUCLA2, PRNP, FURIN, GNAO1, GNAI1, GNAI2, GNAI3, GNAT1, GNAT2, GNAT3, GNAZ, GNAS, GNAL, ADGRG6, CAMP

Caption: Overview of the GPR126/ADGRG6 and ways to activate Gs and Gi signaling pathways through it. (A) The N terminus of GPR126 contains the CUB (pink eclipse), a pentraxin domain (Pent, purple square) and the Sperm protein, Enterokinase and Agrin (SEA) domain (blue polygon), including the furin site (dotted line). The highly conserved GPCR autoproteolysis-inducing (GAIN) domain (turquois rectangle) contains the GPCR proteolysis site (GPS) at which the receptor is cleaved into an N-terminal fragment (NTF) and a C-terminal fragment (CTF). The CTF harbors the Stachel sequence (S, green rectangle) at its extracellular portion. (B) GPR126 can signal through Gs protein by stimulation with either Stachel-sequence-derived peptides (pGPR126), small molecule apomorphine, anti-HA antibody (anti-HA ab) targeting an N-terminal inserted HA tag or through its ligands collagen IV, prion protein (PrPc) or laminin 211 in combination with mechanical forces. The small molecules progesterone and 17OHP, but also pGPR126, activate GPR126 via the Gi signaling pathway. Figure was created with biorender
Paper: Collagen VI Is a Gi-Biased Ligand of the Adhesion GPCR GPR126/ADGRG6. Caroline Wilde, et al. Cells. 2023 Jun;12(11). PMC10252604, F1
Pathway figure: GPR126/ADGRG6 and ways to activate Gs and Gi signaling pathways through it
